RHEA:65092: asperaculane G + reduced [NADPH--hemoprotein reductase] + O2 = aculene D + oxidized [NADPH--hemoprotein reductase] + CO2 + 2 H2O

Left side:
- asperaculane G [asperaculane G(1−)]: CHEBI:155911; formula C15H21O4, charge -1; SMILES CC1=CC[C@@H]2/C(=C(\C)C(=O)[O-])C[C@@H](O)[C@@]2(C)[C@@H](O)C1
- reduced [NADPH--hemoprotein reductase]: GENERIC:11964; reactive part FMNH2 (CHEBI:57618)
- O2 [dioxygen]: CHEBI:15379; formula O2, charge 0; SMILES O=O
Right side:
- aculene D: CHEBI:155910; formula C14H20O2, charge 0; SMILES CCC1=CC(=O)[C@]2(C)[C@@H]1CC=C(C)C[C@@H]2O
- oxidized [NADPH--hemoprotein reductase]: GENERIC:11965; reactive part FMN (CHEBI:58210)
- CO2 [carbon dioxide]: CHEBI:16526; formula CO2, charge 0; SMILES O=C=O
- 2 x H2O [water]: CHEBI:15377; formula H2O, charge 0; SMILES O
Reaction SMILES (left to right): [H][C@]12CC=C(C)C[C@H](O)[C@]1(C)[C@H](O)C/C2=C(/C)C(=O)[O-].CC1=C(C)C=C2C(=C1)NC1=C(NC(=O)NC1=O)N2C[C@H](O)[C@H](O)[C@H](O)COP(=O)([O-])[O-].O=O>>[H][C@]12CC=C(C)C[C@H](O)[C@]1(C)C(=O)C=C2CC.CC1=C(C)C=C2C(=C1)/N=C1/C(=O)[N-]C(=O)N=C1N2C[C@H](O)[C@H](O)[C@H](O)COP(=O)([O-])[O-].O=C=O.[H]O[H].[H]O[H]
Status: approved, chemically balanced.
Comment: RHEA:65092 part of RHEA:65084

Enzymes curated in Swiss-Prot (1 proteins, 1 organisms):
- Aspergillus aculeatus (strain ATCC 16872 / CBS 172.66 / WB 5094): aneG, Cytochrome P450 monooxygenase aneG (A0A1L9WUV2; physiological direction left-to-right; experimental; PMID:31618514)

Literature: PMID:31618514
